Sulfur metabolism in Yarrowia lipolytica
Subsystem of iYali, a genome-scale metabolic model of Yarrowia lipolytica. It holds 16 reactions and 35 genes.

1. O-acetylhomoserine (thiol)-lyase (y000812), EC 2.5.1.47, 2.5.1.49
   methanethiol + O-acetyl-L-homoserine -> acetate + H+ + L-methionine  (cytoplasm)
   Genes: YALI0D25168g
   Evidence: PMID 15042590
   KEGG R00651
   Note: Reaction included due to orthology and bidirectional BLAST with S. cerevisiae gene, added by getModelFromHomology

2. sulfate adenylyltransferase (y001025), EC 2.7.7.4
   ATP + H+ + sulphate -> 5'-adenylyl sulfate + diphosphate  (cytoplasm)
   Genes: YALI0B08184g
   Evidence: PMID 197388
   KEGG R00529
   Note: Reaction included due to orthology and bidirectional BLAST with S. cerevisiae gene, added by getModelFromHomology

3. adenylyl-sulfate kinase (y000154), EC 2.7.1.25
   5'-adenylyl sulfate + ATP -> 3'-phospho-5'-adenylyl sulfate + ADP + H+  (cytoplasm)
   Genes: YALI0E00418g
   Evidence: PMID 1654509
   KEGG R00509
   Note: Reaction included due to orthology with S. cerevisiae gene, added by getModelFromHomology

4. phosphoadenylyl-sulfate reductase (thioredoxin) (y000883), EC 1.8.4.8
   3'-phospho-5'-adenylyl sulfate + TRX1 -> adenosine 3',5'-bismonophosphate + 2 H+ + sulphite + TRX1 disulphide  (cytoplasm)
   Genes: YALI0E31647g and YALI0B08140g
   Evidence: PMID 2203779
   Note: Reaction included due to orthology and bidirectional BLAST with S. cerevisiae gene, added by getModelFromHomology, manual curated grRules

5. 3',5'-bisphosphate nucleotidase (y000032), EC 3.1.3.7
   adenosine 3',5'-bismonophosphate + H2O -> AMP + phosphate  (cytoplasm)
   Genes: YALI0F27665g
   Evidence: PMID 7809627
   KEGG R00188
   Note: Reaction included due to orthology and bidirectional BLAST with S. cerevisiae gene, added by getModelFromHomology

6. sulfite reductase (NADPH2) (y001027), EC 1.8.1.2
   5 H+ + 3 NADPH + sulphite -> 3 H2O + hydrogen sulfide + 3 NADP(+)  (cytoplasm)
   Genes: YALI0E16368g and YALI0D11176g
   Note: Reaction included due to bidirectional BLAST with S. cerevisiae gene, added by getModelFromHomology

7. cysteine synthase (y000312), EC 2.5.1.47, 2.5.1.49
   hydrogen sulfide + O-acetyl-L-serine -> acetate + H+ + L-cysteine  (cytoplasm)
   Genes: YALI0D25168g
   Evidence: PMID 21623372, 7765825
   KEGG R00897
   Note: Reaction included due to orthology and bidirectional BLAST with S. cerevisiae gene, added by getModelFromHomology

8. cystathionine gamma-synthase (y000311), EC 2.5.1.48
   L-cysteine + O-acetyl-L-homoserine -> acetate + H+ + L-cystathionine  (cytoplasm)
   Genes: YALI0D17402g
   Evidence: PMID 10821189
   KEGG R03217
   Note: Reaction included due to orthology and bidirectional BLAST with S. cerevisiae gene, added by getModelFromHomology

9. O-acetylhomoserine (thiol)-lyase (y000813), EC 2.5.1.47, 2.5.1.49
   hydrogen sulfide + O-acetyl-L-homoserine -> acetate + H+ + L-homocysteine  (cytoplasm)
   Genes: YALI0D25168g
   Evidence: PMID 15042590
   KEGG R01287
   Note: Reaction included due to orthology and bidirectional BLAST with S. cerevisiae gene, added by getModelFromHomology

10. 3'-Phospho-5'-adenylyl sulfate 3'-phosphohydrolase (y300064), EC 3.1.3.7
   3'-phospho-5'-adenylyl sulfate + H2O -> 5'-adenylyl sulfate + phosphate  (cytoplasm)
   Genes: YALI0F27665g
   Note: Reaction included from KEGG

11. (R)-lactate:ferricytochrome-c 2-oxidoreductase (y000001), EC 1.1.2.4, 1.1.99.-
   (R)-lactate [cytoplasm] + 2 ferricytochrome c [mitochondrion] -> 2 ferrocytochrome c [mitochondrion] + pyruvate [cytoplasm]
   Genes: (YALI0C06446g and YALI0D09273g) or (YALI0E03212g and YALI0D09273g)
   KEGG R00197
   Note: Reaction included due to orthology and bidirectional BLAST with S. cerevisiae gene, added by getModelFromHomology, manual curated grRules

12. ferrocytochrome-c:hydrogen-peroxide oxidoreductase (y000437), EC 1.11.1.5
   2 ferrocytochrome c + hydrogen peroxide -> 2 ferricytochrome c + 2 H2O  (mitochondrion)
   Genes: YALI0D09273g and YALI0F20504g
   KEGG R00017
   Note: Reaction included due to orthology and bidirectional BLAST with S. cerevisiae gene, added by getModelFromHomology, manual curated grRules

13. (R)-lactate:ferricytochrome-c 2-oxidoreductase (y000002), EC 1.1.2.4, 1.1.99.-
   (R)-lactate + 2 ferricytochrome c -> 2 ferrocytochrome c + pyruvate  (mitochondrion)
   Genes: (YALI0C06446g and YALI0D09273g) or (YALI0E03212g and YALI0D09273g)
   KEGG R00197
   Note: Reaction included due to orthology and bidirectional BLAST with S. cerevisiae gene, added by getModelFromHomology, manual curated grRules

14. ferrocytochrome-c:oxygen oxidoreductase (y000438), EC 1.9.3.1
   ferrocytochrome c [mitochondrion] + 1.266 H+ [mitochondrion] + 0.25 oxygen [mitochondrion] -> ferricytochrome c [mitochondrion] + 0.633 H+ [cytoplasm] + 0.5 H2O [mitochondrion]
   Genes: YALI0D18568g and NP_075438 and NP_075434 and YALI0F04114g and YALI0E19723g and YALI0F03201g and YALI0E10144g and YALI0E16709g and YALI0F04103g and YALI0E12628g and YALI0D09273g and YALI0F03567g
   Evidence: PMID 21964735
   KEGG R00081
   Note: Reaction included due to orthology and bidirectional BLAST with S. cerevisiae gene, added by getModelFromHomology, manual curated grRules

15. (S)-lactate:ferricytochrome-c 2-oxidoreductase (y000004), EC 1.1.2.3
   (S)-lactate [cytoplasm] + 2 ferricytochrome c [mitochondrion] -> 2 ferrocytochrome c [mitochondrion] + pyruvate [cytoplasm]
   Genes: YALI0E21307g and YALI0D09273g
   KEGG R00196
   Note: Reaction included due to orthology and bidirectional BLAST with S. cerevisiae gene, added by getModelFromHomology, manual curated grRules

16. ubiquinol:ferricytochrome c reductase (y000439), EC 1.10.2.2
   2 ferricytochrome c [mitochondrion] + 1.266 H+ [mitochondrion] + ubiquinol-6 [mitochondrion] -> 2 ferrocytochrome c [mitochondrion] + 2.532 H+ [cytoplasm] + ubiquinone-6 [mitochondrion]
   Genes: NP_075443 and YALI0A14806g and YALI0E34037g and YALI0A02915g and YALI0F24673g and YALI0B01540g and YALI0C12210g and YALI0F01771g and YALI0A17468g and YALI0F08613g and YALI0D09273g
   Note: Reaction included due to orthology and bidirectional BLAST with S. cerevisiae gene, added by getModelFromHomology, manual curated grRules